Relations of Homo sapiens 8-oxo-dGMP(2-) in HumanCyc, through Pathway Commons
Pathway Commons derived these pairs by rule from the database's reactions. Any PMIDs belong to those reactions, and may not test the pair.

8-oxo-dGMP(2-) is produced from 8-oxo-dGDP(3-) [PMID 22556419].